The Glutamine Dumper 1 (GDU1) Family (TC 9.B.60)
================================================

Transporter Classification Database family. Class 9: Incompletely Characterized Transport Systems; subclass 9.B: Putative transport proteins. 2 transport systems.

9.B.60.1.1  Glutamine Dumper 1 (GDU1) (158aas; 1 N-terminal TMS). Nonselective passive amino acid export stimulatory protein (Pratelli et al., 2010). Mutations affecting activity have been studied (Yu et al. 2015).
  Example: Eukaryota Viridiplantae GDU1 of Arabidopsis thaliana (O81775)
  Substrates: alpha-amino acid, glutamine

9.B.60.1.2  GDU1 homologue of 178 aas and 1 TMS.
  Example: Eukaryota Viridiplantae GDU1 homologue of Solanum lycopersicum (Tomato) (Lycopersicon esculentum)
  Substrates: alpha-amino acid, glutamine